Mazein2013 - Shunt pathway (BioModels MODEL1409170003)

Compartments: default (size 1); ENDOPLASMIC RETICULUM (size 1); MITOCHONDRIA (size 1)

Species
- TM7SF2: symbol s54; in ENDOPLASMIC RETICULUM; initial 0
- CYP51A1: symbol s52; in ENDOPLASMIC RETICULUM; initial 0
- LSS: symbol s44; in ENDOPLASMIC RETICULUM; initial 0
- SQLE: symbol s48; in ENDOPLASMIC RETICULUM; initial 0
- EBP: symbol s24; in ENDOPLASMIC RETICULUM; initial 0
- SC5D: symbol s28; in ENDOPLASMIC RETICULUM; initial 0
- DHCR7: symbol s30; in ENDOPLASMIC RETICULUM; initial 0
- desmosterol: symbol s18; in ENDOPLASMIC RETICULUM; initial 0
- 7-dehydrodesmosterol: symbol s15; in ENDOPLASMIC RETICULUM; initial 0
- 5_alpha_-cholesta-7,24-dien-3_beta_-ol: symbol s14; in ENDOPLASMIC RETICULUM; initial 0
- zymosterol: symbol s13; in ENDOPLASMIC RETICULUM; initial 0
- zymosterone: symbol s12; in ENDOPLASMIC RETICULUM; initial 0
- 4_alpha_-carboxyzymosterol: symbol s60; in ENDOPLASMIC RETICULUM; initial 0
- 4_alpha_-formyl-5_alpha_-cholesta-8,24-dien-3_beta_-ol: symbol s81; in ENDOPLASMIC RETICULUM; initial 0
- 4_alpha_-hydroxymethyl-5_alpha_-cholesta-8,24-dien-3_beta_-ol: symbol s82; in ENDOPLASMIC RETICULUM; initial 0
- 4_alpha_-methylzymosterol: symbol s59; in ENDOPLASMIC RETICULUM; initial 0
- 3-keto-4_alpha_-methylzymosterol: symbol s56; in ENDOPLASMIC RETICULUM; initial 0
- 4_alpha_-carboxy-4_beta_-methylzymosterol: symbol s55; in ENDOPLASMIC RETICULUM; initial 0
- lanosterol: symbol s42; in ENDOPLASMIC RETICULUM; initial 0
- squalene-2,3-epoxide: symbol s41; in ENDOPLASMIC RETICULUM; initial 0
- squalene: symbol s27; in ENDOPLASMIC RETICULUM; initial 0
- 4_alpha_-formyl-4_beta_-methyl-5_alpha_-cholesta-8,24-dien-3_beta_-ol: symbol s90; in ENDOPLASMIC RETICULUM; initial 0
- 4_alpha_-hydroxymethyl-4_beta_-methyl-5_alpha_-cholesta-8,24-dien-3_beta_-ol: symbol s91; in ENDOPLASMIC RETICULUM; initial 0
- 14-dimethyllanosterol: symbol s53; in ENDOPLASMIC RETICULUM; initial 0
- 4,4-dimethyl-5_alpha_-cholesta-8,14,24-trien-3_beta_-ol: symbol s43; in ENDOPLASMIC RETICULUM; initial 0
- 32-hydroxylanosterol: symbol s92; in ENDOPLASMIC RETICULUM; initial 0
- 32-oxolanosterol: symbol s93; in ENDOPLASMIC RETICULUM; initial 0
- 24,25-dihydrolanosterole: symbol s49; in ENDOPLASMIC RETICULUM; initial 0
- 4,4-dimethyl-14_alpha_-formyl-5_alpha_-cholest-8-en-3_beta_-ol: symbol s94; in ENDOPLASMIC RETICULUM; initial 0
- 4,4-dimethyl-14_alpha_-hydroxymethyl-5_alpha_-cholest-8-en-3_beta_-ol: symbol s95; in ENDOPLASMIC RETICULUM; initial 0
- 4,4-dimethyl-5_alpha_-cholest-8-en-3_beta_-ol: symbol s51; in ENDOPLASMIC RETICULUM; initial 0
- 4,4-dimethyl-5_alpha_-cholest-8-en-2_beta_-ol: symbol s33; in ENDOPLASMIC RETICULUM; initial 0
- 4_alpha_-carboxy-4_beta_-methyl-5_alpha_-cholest-8-en-3_beta_-ol: symbol s71; in ENDOPLASMIC RETICULUM; initial 0
- 4_alpha_-formyl-4_beta_-methyl-5_alpha_-cholest-8-en-3_beta_-ol: symbol s96; in ENDOPLASMIC RETICULUM; initial 0
- 4_alpha_-hydroxymethyl-4_beta_-methyl-5_alpha_-cholest-8-en-3_beta_-ol: symbol s97; in ENDOPLASMIC RETICULUM; initial 0
- 4_alpha_-methyl-5_alpha_-cholest-8-en-3_beta_-one: symbol s70; in ENDOPLASMIC RETICULUM; initial 0
- 4_alpha_-methyl-5_alpha_-cholest-8-en-3_beta_-ol: symbol s98; in ENDOPLASMIC RETICULUM; initial 0
- 4_alpha_-carboxymethyl-5_alpha_-cholesta-8-en-3_beta_-ol: symbol s99; in ENDOPLASMIC RETICULUM; initial 0
- 4_alpha_-formyl-5_alpha_-cholesta-8-en-3_beta_-ol: symbol s100; in ENDOPLASMIC RETICULUM; initial 0
- 4_alpha_-carboxy-5_alpha_-cholesta-8-en-3_beta_-ol: symbol s86; in ENDOPLASMIC RETICULUM; initial 0
- 5_alpha_-cholest-8-en-3-one: symbol s68; in ENDOPLASMIC RETICULUM; initial 0
- 5_alpha_-cholest-8-en-3_beta_-ol: symbol s66; in ENDOPLASMIC RETICULUM; initial 0
- lathosterol: symbol s65; in ENDOPLASMIC RETICULUM; initial 0
- 7-dehydroxycholesterol: symbol s64; in ENDOPLASMIC RETICULUM; initial 0
- CYP27A1: symbol s103; in MITOCHONDRIA; initial 0
- CYP3A4: symbol s104; in ENDOPLASMIC RETICULUM; initial 0
- CH25H: symbol s105; in ENDOPLASMIC RETICULUM; initial 0
- CYP7A1: symbol s106; in ENDOPLASMIC RETICULUM; initial 0
- CYP46A1: symbol s107; in ENDOPLASMIC RETICULUM; initial 0
- cholesterol [ENDOPLASMIC RETICULUM]: symbol s32; initial 0
- 24-hydroxycholesterol: symbol s108; in ENDOPLASMIC RETICULUM; initial 0
- 7_alpha_-hydroxycholesterol: symbol s109; in ENDOPLASMIC RETICULUM; initial 0
- 4_beta_-hydroxycholesterol: symbol s110; in ENDOPLASMIC RETICULUM; initial 0
- 25-xydroxycholesterol: symbol s111; in ENDOPLASMIC RETICULUM; initial 0
- 25-hydroxycholesterol: symbol s112; in MITOCHONDRIA; initial 0
- 27-hydroxycholesterol: symbol s113; in MITOCHONDRIA; initial 0
- cholesterol [MITOCHONDRIA]: symbol s114; initial 0
- 24(S),25-epoxycholesterol: symbol s37; in ENDOPLASMIC RETICULUM; initial 0
- 24(S),25-epoxylathosterol: symbol s62; in ENDOPLASMIC RETICULUM; initial 0
- 24(S),25-epoxy-7-dehydrocholesterol: symbol s61; in ENDOPLASMIC RETICULUM; initial 0
- 24(S),25-epoxyzymosterol: symbol s35; in ENDOPLASMIC RETICULUM; initial 0
- 24(S),25-epoxylanosterol: symbol s46; in ENDOPLASMIC RETICULUM; initial 0
- 2,3:22,23-dioxidosqualene: symbol s45; in ENDOPLASMIC RETICULUM; initial 0
- 4,4-dimethyl-3_beta_-hydroxy-5_alpha_-cholesta-8,14-dien-24(S),25-epoxide: symbol s47; in ENDOPLASMIC RETICULUM; initial 0
- 4,4-dimethyl-3_beta_-hydroxy-5_alpha_-cholest-8-en-24(S),25-epoxide: symbol s34; in ENDOPLASMIC RETICULUM; initial 0
- NSDHL: symbol s115; in ENDOPLASMIC RETICULUM; initial 0
- MSMO1: symbol s116; in ENDOPLASMIC RETICULUM; initial 0
- DHCR24: symbol s117; in ENDOPLASMIC RETICULUM; initial 0
- HSD17B7: symbol s118; in ENDOPLASMIC RETICULUM; initial 0

Reactions
1. re15: squalene-2,3-epoxide => lanosterol
   modifier: LSS
2. re17: squalene-2,3-epoxide => 2,3:22,23-dioxidosqualene
   modifier: SQLE
3. re18: 2,3:22,23-dioxidosqualene => 24(S),25-epoxylanosterol
   modifier: LSS
4. re20: lanosterol => 24,25-dihydrolanosterole
   modifier: DHCR24
5. re22: 4,4-dimethyl-5_alpha_-cholesta-8,14,24-trien-3_beta_-ol => 14-dimethyllanosterol
   modifier: TM7SF2
6. re24: 4_alpha_-carboxy-4_beta_-methylzymosterol => 3-keto-4_alpha_-methylzymosterol
   modifier: NSDHL
7. re25: 3-keto-4_alpha_-methylzymosterol => 4_alpha_-methylzymosterol
   modifier: HSD17B7
8. re27: 4_alpha_-carboxyzymosterol => zymosterone
   modifier: NSDHL
9. re28: zymosterone => zymosterol
   modifier: HSD17B7
10. re29: zymosterol => 5_alpha_-cholesta-7,24-dien-3_beta_-ol
   modifier: EBP
11. re30: 5_alpha_-cholesta-7,24-dien-3_beta_-ol => 7-dehydrodesmosterol
   modifier: SC5D
12. re31: 7-dehydrodesmosterol => desmosterol
   modifier: DHCR7
13. re32: desmosterol => cholesterol [ENDOPLASMIC RETICULUM]
   modifier: DHCR24
14. re33: 4,4-dimethyl-5_alpha_-cholest-8-en-3_beta_-ol => 4,4-dimethyl-5_alpha_-cholest-8-en-2_beta_-ol
   modifier: TM7SF2
15. re34: 4,4-dimethyl-3_beta_-hydroxy-5_alpha_-cholesta-8,14-dien-24(S),25-epoxide => 4,4-dimethyl-3_beta_-hydroxy-5_alpha_-cholest-8-en-24(S),25-epoxide
   modifier: TM7SF2
16. re36: 4,4-dimethyl-3_beta_-hydroxy-5_alpha_-cholest-8-en-24(S),25-epoxide => 24(S),25-epoxyzymosterol
17. re37: 24(S),25-epoxyzymosterol => 24(S),25-epoxylathosterol
   modifier: EBP
18. re38: 24(S),25-epoxylathosterol => 24(S),25-epoxy-7-dehydrocholesterol
   modifier: SC5D
19. re39: 24(S),25-epoxy-7-dehydrocholesterol => 24(S),25-epoxycholesterol
   modifier: DHCR7
20. re41: 7-dehydroxycholesterol => cholesterol [ENDOPLASMIC RETICULUM]
   modifier: DHCR7
21. re43: lathosterol => 7-dehydroxycholesterol
   modifier: SC5D
22. re45: 5_alpha_-cholest-8-en-3_beta_-ol => lathosterol
   modifier: EBP
23. re47: 7-dehydrodesmosterol => 7-dehydroxycholesterol
   modifier: DHCR24
24. re48: 5_alpha_-cholesta-7,24-dien-3_beta_-ol => lathosterol
   modifier: DHCR24
25. re49: zymosterol => 5_alpha_-cholest-8-en-3_beta_-ol
   modifier: DHCR24
26. re50: 5_alpha_-cholest-8-en-3-one => 5_alpha_-cholest-8-en-3_beta_-ol
   modifier: HSD17B7
27. re51: 4_alpha_-carboxy-5_alpha_-cholesta-8-en-3_beta_-ol => 5_alpha_-cholest-8-en-3-one
   modifier: NSDHL
28. re53: 4_alpha_-methyl-5_alpha_-cholest-8-en-3_beta_-one => 4_alpha_-methyl-5_alpha_-cholest-8-en-3_beta_-ol
   modifier: HSD17B7
29. re54: 4_alpha_-carboxy-4_beta_-methyl-5_alpha_-cholest-8-en-3_beta_-ol => 4_alpha_-methyl-5_alpha_-cholest-8-en-3_beta_-one
   modifier: NSDHL
30. re14: squalene => squalene-2,3-epoxide
   modifier: SQLE
31. re58: 4_alpha_-formyl-5_alpha_-cholesta-8,24-dien-3_beta_-ol => 4_alpha_-carboxyzymosterol
   modifier: MSMO1
32. re59: 4_alpha_-hydroxymethyl-5_alpha_-cholesta-8,24-dien-3_beta_-ol => 4_alpha_-formyl-5_alpha_-cholesta-8,24-dien-3_beta_-ol
   modifier: MSMO1
33. re60: 4_alpha_-methylzymosterol => 4_alpha_-hydroxymethyl-5_alpha_-cholesta-8,24-dien-3_beta_-ol
   modifier: MSMO1
34. re61: 4_alpha_-formyl-5_alpha_-cholesta-8-en-3_beta_-ol => 4_alpha_-carboxy-5_alpha_-cholesta-8-en-3_beta_-ol
   modifier: MSMO1
35. re62: 4_alpha_-carboxymethyl-5_alpha_-cholesta-8-en-3_beta_-ol => 4_alpha_-formyl-5_alpha_-cholesta-8-en-3_beta_-ol
   modifier: MSMO1
36. re63: 4_alpha_-methyl-5_alpha_-cholest-8-en-3_beta_-ol => 4_alpha_-carboxymethyl-5_alpha_-cholesta-8-en-3_beta_-ol
   modifier: MSMO1
37. re64: 4_alpha_-formyl-4_beta_-methyl-5_alpha_-cholesta-8,24-dien-3_beta_-ol => 4_alpha_-carboxy-4_beta_-methylzymosterol
   modifier: MSMO1
38. re65: 4_alpha_-hydroxymethyl-4_beta_-methyl-5_alpha_-cholesta-8,24-dien-3_beta_-ol => 4_alpha_-formyl-4_beta_-methyl-5_alpha_-cholesta-8,24-dien-3_beta_-ol
   modifier: MSMO1
39. re66: 14-dimethyllanosterol => 4_alpha_-hydroxymethyl-4_beta_-methyl-5_alpha_-cholesta-8,24-dien-3_beta_-ol
   modifier: MSMO1
40. re67: 4_alpha_-formyl-4_beta_-methyl-5_alpha_-cholest-8-en-3_beta_-ol => 4_alpha_-carboxy-4_beta_-methyl-5_alpha_-cholest-8-en-3_beta_-ol
   modifier: MSMO1
41. re68: 4_alpha_-hydroxymethyl-4_beta_-methyl-5_alpha_-cholest-8-en-3_beta_-ol => 4_alpha_-formyl-4_beta_-methyl-5_alpha_-cholest-8-en-3_beta_-ol
   modifier: MSMO1
42. re69: 4,4-dimethyl-5_alpha_-cholest-8-en-2_beta_-ol => 4_alpha_-hydroxymethyl-4_beta_-methyl-5_alpha_-cholest-8-en-3_beta_-ol
   modifier: MSMO1
43. re70: 4,4-dimethyl-14_alpha_-formyl-5_alpha_-cholest-8-en-3_beta_-ol => 4,4-dimethyl-5_alpha_-cholest-8-en-3_beta_-ol
   modifier: CYP51A1
44. re71: 4,4-dimethyl-14_alpha_-hydroxymethyl-5_alpha_-cholest-8-en-3_beta_-ol => 4,4-dimethyl-14_alpha_-formyl-5_alpha_-cholest-8-en-3_beta_-ol
   modifier: CYP51A1
45. re72: 24,25-dihydrolanosterole => 4,4-dimethyl-14_alpha_-hydroxymethyl-5_alpha_-cholest-8-en-3_beta_-ol
   modifier: CYP51A1
46. re73: 32-oxolanosterol => 4,4-dimethyl-5_alpha_-cholesta-8,14,24-trien-3_beta_-ol
   modifier: CYP51A1
47. re74: 32-hydroxylanosterol => 32-oxolanosterol
   modifier: CYP51A1
48. re75: lanosterol => 32-hydroxylanosterol
   modifier: CYP51A1
49. re76: 24(S),25-epoxylanosterol => 4,4-dimethyl-3_beta_-hydroxy-5_alpha_-cholesta-8,14-dien-24(S),25-epoxide
50. re77: 4,4-dimethyl-5_alpha_-cholesta-8,14,24-trien-3_beta_-ol => 4,4-dimethyl-5_alpha_-cholest-8-en-3_beta_-ol
   modifier: DHCR24
51. re78: cholesterol [ENDOPLASMIC RETICULUM] => cholesterol [MITOCHONDRIA]
52. re79: cholesterol [ENDOPLASMIC RETICULUM] => 25-xydroxycholesterol
   modifiers: CYP3A4, CH25H
53. re80: cholesterol [ENDOPLASMIC RETICULUM] => 4_beta_-hydroxycholesterol
   modifier: CYP3A4
54. re81: cholesterol [ENDOPLASMIC RETICULUM] => 7_alpha_-hydroxycholesterol
   modifier: CYP7A1
55. re82: cholesterol [ENDOPLASMIC RETICULUM] => 24-hydroxycholesterol
   modifier: CYP46A1
56. re83: cholesterol [MITOCHONDRIA] => 27-hydroxycholesterol
   modifier: CYP27A1
57. re84: cholesterol [MITOCHONDRIA] => 25-hydroxycholesterol
   modifier: CYP27A1